Complex: ACHE (A12)-COLQ complex
Organism: Bos taurus
Source: CORUM 5.0

Subunits:
- ACHE
- COLQ